NIBAN1 (niban apoptosis regulator 1)
Homo sapiens, PhosphoSitePlus regulatory sites

Protein type: Unknown function
UniProt: Q9BZQ8

Modified sites with a known effect (1):
- S602 phosphorylation: ASPARRAsAILPGVL | process: apoptosis, inhibited | protein binding: NPM1 (induced) | note: FAM129 phosphorylation disrupts binding of NPM to MDM2 and promotes MDM2-p53 interaction, leading to p53 degredation. | PMID 22510990
